2-oxothiazolidine-4-carboxylic acid
organism not stated, Comparative Toxicogenomics Database, MeSH C029536

Effects on cell and tissue processes:
- 2-oxothiazolidine-4-carboxylic acid results in increased cell population proliferation, in Lymphocytes, Cells, Cultured (PMID 3595735)
- 2-oxothiazolidine-4-carboxylic acid promotes the reaction [Mitogens results in increased lymphocyte activation], in Lymphocytes, Cells, Cultured (PMID 3595735)
